maleic acid
Mus musculus, Comparative Toxicogenomics Database, MeSH C030272

Effects on cell and tissue processes:
- [Acetaminophen results in decreased aerobic respiration] which results in decreased abundance of maleic acid, in Hepatocytes, Cell Line, Tumor (PMID 34401974)
- ferrostatin-1 inhibits the reaction [[Acetaminophen results in decreased aerobic respiration] which results in decreased abundance of maleic acid], in Hepatocytes, Cell Line, Tumor (PMID 34401974)
- [Diquat affects carboxylic acid metabolic process] which results in decreased abundance of maleic acid, in Kidney (PMID 36851058)
- [ferrostatin-1 affects response to paracetamol] which results in increased abundance of maleic acid, in Hepatocytes, Cell Line, Tumor (PMID 34401974)
